A KEGG ortholog group

Reactions catalysed:
  ATP + NAD+ <=> ADP + NADP+ (R00104)

Pathways:
  Nicotinate and nicotinamide metabolism (map00760)
  Metabolic pathways (map01100)
  Biosynthesis of cofactors (map01240)

Diseases:
  Disorders of mitochondrial fatty-acid oxidation (H00525)
  2,4-Dienoyl-CoA reductase deficiency (H01929)

Functional classification:
  Enzymes > 2. Transferases > 2.7  Transferring phosphorus-containing groups > 2.7.1  Phosphotransferases with an alcohol group as acceptor > 2.7.1.23  this ortholog

Name of this ortholog: NAD+ kinase
KEGG ortholog K00858
Symbol: ppnK, NADK
EC: 2.7.1.23

Genes in model organisms:
  Homo sapiens (human): NADK2, NADK
  Mus musculus (house mouse): Nadk, Nadk2
  Drosophila melanogaster (fruit fly): Nadk1b, 2R:complement(13537371..>13547577) Nadk1a, Nadk2
  Caenorhabditis elegans (nematode): nadk-2, nadk-1
  Saccharomyces cerevisiae (budding yeast): UTR1
  Arabidopsis thaliana (thale cress): NADK2, NADK3, NADK1
  Escherichia coli K-12 MG1655: nadK
  Bacillus subtilis subsp. subtilis 168: ppnK
  Rattus norvegicus (rat): Nadk, Nadk2
  Danio rerio (zebrafish): nadk2, nadka, nadkb
  Schizosaccharomyces pombe (fission yeast): SPOM_SPCC24B10.02C, SPOM_SPAC3H5.11
  Oryza sativa japonica (Japanese rice): 4325416, 4346801, 4349979, 9266739
  Mycobacterium tuberculosis H37Rv: ppnK
  Pseudomonas aeruginosa PAO1: PA3088
  Synechocystis sp. PCC 6803: sll1415, slr0400

Cross-references:
  COG: COG0061
  GO: 0003951

References:
  Lerner F et al. Structural and functional characterization of human NAD kinase. Biochem Biophys Res Commun 288:69-74 (2001) doi:10.1006/bbrc.2001.5735
  Kawai S et al. Molecular characterization of Escherichia coli NAD kinase. Eur J Biochem 268:4359-65 (2001) doi:10.1046/j.1432-1327.2001.02358.x
  Ohashi K et al. Identification and characterization of a human mitochondrial NAD kinase. Nat Commun 3:1248 (2012) doi:10.1038/ncomms2262
